Organisms with evidence: Pseudomonas simiae, Homo sapiens, Enterococcus faecalis, Clostridium kluyveri, Cupriavidus necator, Metallosphaera sedula, Escherichia coli str. K-12 substr. MG1655, Cereibacter sphaeroides, Clostridium acetobutylicum ATCC 824, Methylibium petroleiphilum PM1, Saccharomyces cerevisiae, Arabidopsis thaliana, Methanothermococcus thermolithotrophicus, Mycosarcoma maydis, Haloferax volcanii, Saccharolobus solfataricus, Thermoplasma acidophilum, Methanocaldococcus jannaschii, Saccharolobus shibatae, Halobacterium salinarum NRC-1
Source: MetaCyc
The source copy stores no step order; order and directions below are inferred from shared metabolites.

Reaction steps:
1. 2 acetyl-CoA <=> acetoacetyl-CoA + coenzyme A (EC 2.3.1.16, 2.3.1.9)
   enzyme: acetyl-CoA C-acetyltransferase [Pseudomonas simiae], encoded by PS417_10515 (A0A1N7U0F8)
   enzyme: acetyl-CoA acetyltransferase [Homo sapiens], encoded by ACAT1 (P24752); activated by Na+ (allosteric), K+ (allosteric)
   enzyme: acetyl-CoA C-acetyltransferase [Enterococcus faecalis], encoded by mvaE (Q9FD70); inhibited by coenzyme A (competitive)
   enzyme: acetyl-CoA acetyltransferase [Clostridium kluyveri], encoded by thlA1 (A5N3I5); cofactors: L-selenomethionine
   enzyme: acetyl-CoA C-acetyltransferase, gene not recorded (protein acetyl-CoA C-acetyltransferase monomer)
   enzyme: acetyl-CoA acetyltransferase [Cupriavidus necator], encoded by phbA (H16_A1438)
   enzyme: acetyl-CoA C-acetyltransferase [Cupriavidus necator], encoded by bktB (H16_A1445)
   enzyme: acetoacetyl-CoA β-ketothiolase [Metallosphaera sedula], encoded by Msed_0656 (A4YEH9)
   enzyme: acetoacetyl-CoA thiolase, gene not recorded
   enzyme: acetyl-CoA acetyltransferase [Escherichia coli], encoded by atoB (b2224); inhibited by acetoacetyl-CoA; located in cytosol
   enzyme: acetyl-CoA acetyltransferase [Cereibacter sphaeroides], encoded by phaA (Q3IZW1)
   enzyme: acetyl-CoA acetyltransferase [Homo sapiens], encoded by ACAT2 (Q9BWD1)
   enzyme: acetyl-CoA acetyltransferase [Clostridium acetobutylicum], encoded by thl (CA_C2873); inhibited by iodoacetamide, 5,5'-dithio-bis-2-nitrobenzoate, coenzyme A (competitive), ATP, butanoyl-CoA; located in cytosol
   enzyme: acetyl-CoA C-acetyltransferase [Methylibium petroleiphilum PM1], encoded by Mpe_A3367 (A2SL81)
   enzyme: acetyl-CoA acetyltransferase [Saccharomyces cerevisiae], encoded by ERG10 (YPL028W); located in cytoplasm
   enzyme: acetyl-CoA acetyltransferase [Arabidopsis thaliana], encoded by AACT2, AACT1
   enzyme: acetyl-CoA acetyltransferase [Methanothermococcus thermolithotrophicus], encoded by mvaE (A0A384E138)
2. acetoacetyl-CoA + H2O + acetyl-CoA <=> H+ + coenzyme A + (S)-3-hydroxy-3-methylglutaryl-CoA (EC 2.3.3.10)
   enzyme: hydroxymethylglutaryl-CoA synthase [Homo sapiens], encoded by HMGCS1 (Q01581), HMGCS2 (P54868)
   enzyme: hydroxymethylglutaryl-CoA synthase [Enterococcus faecalis], encoded by mvaS (Q9FD71); cofactors: Mg2+
   enzyme: hydroxymethyl glutaryl-CoA synthase [Ustilago maydis], encoded by Hcs1 (UMAG_05362)
   enzyme: hydroxymethylglutaryl-CoA synthase [Saccharomyces cerevisiae], encoded by hmgS (YML126C); inhibited by Cd2+, 2-bromoacetyl CoA, acetoacetyl-CoA (competitive), (S)-3-hydroxy-3-methylglutaryl-CoA (competitive), phenylarsenious oxide, coenzyme A, N-ethylmaleimide, p-chloromercuribenzoate, arsenite
   enzyme: hydroxymethylglutaryl CoA synthase [Arabidopsis thaliana], encoded by BAP1 (At4g11820)
   enzyme: hydroxymethylglutaryl-CoA synthase [Haloferax volcanii], encoded by hmgB (HVO_2419)
   enzyme: hydroxymethylglutaryl-CoA synthase [Methanothermococcus thermolithotrophicus], encoded by hmgS (A0A384E143)
3. 2 H+ + 2 NADPH + (S)-3-hydroxy-3-methylglutaryl-CoA <=> 2 NADP+ + coenzyme A + (R)-mevalonate (EC 1.1.1.34)
   enzyme: 3-hydroxy-3-methylglutaryl-coenzyme A reductase [Homo sapiens], encoded by HMGCR (P04035); inhibited by cholesterol
   enzyme: 3-hydroxy-3-methylglutaryl-CoA reductase [Saccharomyces cerevisiae], encoded by HMG1 (YML075C); inhibited by ergosterol; located in membrane
   enzyme: 3-hydroxy-3-methylglutaryl-coenzyme A reductase [Sulfolobus solfataricus], encoded by hmgA (SSO0531)
   enzyme: 3-hydroxy-3-methylglutaryl coenzyme A reductase [Arabidopsis thaliana], encoded by HMG1 (At1g76490)
   enzyme: hydroxymethylglutaryl-CoA reductase [Enterococcus faecalis], encoded by mvaE (Q9FD70); inhibited by fluvastatin (competitive)
   enzyme: 3-hydroxy-3methylglutary-CoA reductase [Saccharomyces cerevisiae], encoded by HMG2 (YLR450W); inhibited by ergosterol; located in membrane
   enzyme: 3-hydroxy-3methylglutary-CoA reductase [Thermoplasma acidophilum], encoded by mvaA (Q9C4N0)
   enzyme: 3-hydroxy-3methylglutary-CoA reductase [Haloferax volcanii], encoded by hmgA (HVO_2583)
   enzyme: 3-hydroxy-3methylglutary-CoA reductase [Methanothermococcus thermolithotrophicus], encoded by hmgA (A0A4V8GZY0)
4. (R)-mevalonate + ATP => (R)-mevalonate 3-phosphate + ADP + H+ (EC 2.7.1.185)
   enzyme: mevalonate-3-kinase [Thermoplasma acidophilum], encoded by Ta1305
5. (R)-mevalonate 3-phosphate + ATP => (R)-3,5-bisphosphomevalonate + ADP + H+ (EC 2.7.1.186)
   enzyme: mevalonate-3-phosphate-5-kinase [Thermoplasma acidophilum], encoded by Ta0762
6. (R)-3,5-bisphosphomevalonate + H+ => isopentenyl phosphate + CO2 + phosphate (EC 4.1.1.110)
   enzyme: bisphosphomevalonate decarboxylase [Thermoplasma acidophilum], encoded by Ta0893
7. isopentenyl phosphate + ATP => isopentenyl diphosphate + ADP (EC 2.7.4.26)
   enzyme: isopentenyl phosphate kinase [Thermoplasma acidophilum], encoded by ipkA (Ta0103); inhibited by ADP (competitive)
   enzyme: isopentenyl phosphate kinase [Methanocaldococcus jannaschii], encoded by ipkA (MJ0044)
   enzyme: isopentenyl phosphate kinase [Haloferax volcanii], encoded by ipkA (HVO_2762)
8. isopentenyl diphosphate <=> prenyl diphosphate (EC 5.3.3.2)
   enzyme: IPP isomerase [Saccharomyces cerevisiae], encoded by IDI1 (YPL117C); located in cytoplasm
   enzyme: isopentenyl diphosphate isomerase [Arabidopsis thaliana], encoded by IPP2 (At3g02780), IPP1 (At5g16440)
   enzyme: isopentenyl-diphosphate delta-isomerase [Homo sapiens], encoded by IDI1 (Q13907); activated by Mg2+ (allosteric); located in peroxisome
   enzyme: isopentenyl-diphosphate Δ-isomerase [Escherichia coli], encoded by idi (b2889); cofactors: Zn2+, Mg2+; inhibited by bromohydrin of isopentenyl pyrophosphate, iodoacetamide; located in cytosol
   enzyme: isopentenyl-diphosphate delta-isomerase [Homo sapiens], encoded by IDI2 (Q9BXS1); located in peroxisome
   enzyme: isopentenyl-diphosphate δ-isomerase [Sulfolobus shibatae], encoded by fni (J5U23_00185); cofactors: Mg2+, FMN
   enzyme: isopentenyl pyrophosphate isomerase, gene not recorded
   enzyme: IPP isomerase [Halobacterium sp. NRC-1], encoded by idiA (A0A4D6GUU4)
   enzyme: IPP isomerase [Methanocaldococcus jannaschii], encoded by fni (MJ0862)

Genes (38): PS417_10515, ACAT1, mvaE, thlA1, phbA, bktB, Msed_0656, atoB, phaA, ACAT2, thl, Mpe_A3367, ERG10, AACT2, AACT1, HMGCS1, HMGCS2, mvaS, Hcs1, hmgS, BAP1, hmgB, HMGCR, HMG1, hmgA, HMG2, mvaA, Ta1305, Ta0762, Ta0893, ipkA, IDI1, IPP2, idi, IDI2, fni, IPP1, idiA

Pathway name: mevalonate pathway III (Thermoplasma)

Identifier: PWY-7524
Pathway class: Mevalonate Pathways
Expected taxonomic range: Archaea
Key reactions: mevalonate-3-phosphate-5-kinase; mevalonate-3-kinase
